Reaction class: C1b-C1y:*-C1z:C7a+C8y-C7a+C8y; C5a-C1z:*-C1y:C1b+C1b+O5a-C1b+C1x+O1a
KEGG reaction class RC02684 (atom-type changes at the reaction centre, the different atoms and the matched atoms)

[Substrate-product pairs]
Methyl aklanonate / Aklaviketone

[Reactions]
Methyl aklanonate <=> Aklaviketone (R06681)

[Pathways]
Biosynthesis of type II polyketide products (rn01057)
Metabolic pathways (rn01100)
Biosynthesis of secondary metabolites (rn01110)

[Orthologs]
nogalonic acid methyl ester cyclase / aklanonic acid methyl ester cyclase [EC:5.5.1.26 5.5.1.23] (K15943)
